MNXR102348: Phosphatidate phosphatase (n-C14:0)

Reaction: 2 H(+) + 1,2 ditetradecanoylglycerol + phosphate = dimyristoyl phosphatidic acid + H2O
Mass and charge balanced.

The same reaction in each source database:
- BiGG PAPA140 (Phosphatidate phosphatase (n-C14:0)): 1,2-Diacyl-sn-glycerol (ditetradecanoyl, n-C14:0) + Phosphate = H2O H2O + 1,2-ditetradecanoyl-sn-glycerol 3-phosphate
- BiGG PAPA140pp (Phosphatidate phosphatase (periplasmic, n-C14:0)): 1,2-Diacyl-sn-glycerol (ditetradecanoyl, n-C14:0) + Phosphate = H2O H2O + 1,2-ditetradecanoyl-sn-glycerol 3-phosphate
